RHEA:60820: NADPH + H2O = reduced beta-nicotinamide D-ribonucleotide + adenosine 2',5'-bisphosphate + 2 H(+)

Left side:
- NADPH [NADPH(4−)]: CHEBI:57783; formula C21H26N7O17P3, charge -4; SMILES NC(=O)C1=CN([C@@H]2O[C@H](COP(=O)([O-])OP(=O)([O-])OC[C@H]3O[C@@H](n4cnc5c(N)ncnc54)[C@H](OP(=O)([O-])[O-])[C@@H]3O)[C@@H](O)[C@H]2O)C=CC1
- H2O [water]: CHEBI:15377; formula H2O, charge 0; SMILES O
Right side:
- reduced beta-nicotinamide D-ribonucleotide [NMNH(2−)]: CHEBI:90832; formula C11H15N2O8P, charge -2; SMILES NC(=O)C1=CN([C@@H]2O[C@H](COP(=O)([O-])[O-])[C@@H](O)[C@H]2O)C=CC1
- adenosine 2',5'-bisphosphate [adenosine 2',5'-bisphosphate(4−)]: CHEBI:194156; formula C10H11N5O10P2, charge -4; SMILES Nc1ncnc2c1ncn2[C@@H]1O[C@H](COP(=O)([O-])[O-])[C@@H](O)[C@H]1OP(=O)([O-])[O-]
- 2 x H(+) [hydron]: CHEBI:15378; formula H, charge 1; SMILES [H+]
Reaction SMILES (left to right): NC(=O)C1=CN([C@@H]2O[C@H](COP(=O)([O-])OP(=O)([O-])OC[C@H]3O[C@@H](N4C=NC5=C4N=CN=C5N)[C@H](OP(=O)([O-])[O-])[C@@H]3O)[C@@H](O)[C@H]2O)C=CC1.[H]O[H]>>NC(=O)C1=CN([C@@H]2O[C@H](COP(=O)([O-])[O-])[C@@H](O)[C@H]2O)C=CC1.NC1=NC=NC2=C1N=CN2[C@@H]1O[C@H](COP(=O)([O-])[O-])[C@@H](O)[C@H]1OP(=O)([O-])[O-].[H+].[H+]
Status: approved, chemically balanced.
Gene Ontology function: GO:0010943 NADPH pyrophosphatase activity

Enzymes curated in Swiss-Prot (8 proteins, 6 organisms):
- Homo sapiens (Human): NUDT13, NAD(P)H pyrophosphatase NUDT13, mitochondrial (Q86X67; physiological direction left-to-right; by similarity); NUDT12, NAD-capped RNA hydrolase NUDT12 (Q9BQG2; physiological direction left-to-right; experimental; PMID:12790796)
- Mus musculus (Mouse): Nudt13, NAD(P)H pyrophosphatase NUDT13, mitochondrial (Q8JZU0; physiological direction left-to-right; experimental; PMID:31101919); Nudt12, NAD-capped RNA hydrolase NUDT12 (Q9DCN1; physiological direction left-to-right; by similarity)
- Triticum aestivum (Wheat): NPP, Nucleotide pyrophosphatase/phosphodiesterase 1 (D9YT79; physiological direction left-to-right; experimental)
- Bos taurus (Bovine): NUDT12, NAD-capped RNA hydrolase NUDT12 (Q29RH3; physiological direction left-to-right; by similarity)
- Macaca fascicularis (Crab-eating macaque) (Cynomolgus monkey): NUDT12, NAD-capped RNA hydrolase NUDT12 (Q4R7L8; physiological direction left-to-right; by similarity)
- Pongo abelii (Sumatran orangutan) (Pongo pygmaeus abelii): NUDT12, NAD-capped RNA hydrolase NUDT12 (Q5RD76; physiological direction left-to-right; by similarity)

Literature: PMID:12790796, PMID:28755312
